Organism: Arabidopsis thaliana

Receptors in cell-cell communication lists:
IQD6 (Protein IQ-DOMAIN 6): listed by PlantPhoneDB; from IntAct

Ligand: AT3G22060